Reaction: (2E,6E)-farnesyl-diphosphate diphosphate-lyase (gamma-humulene-forming)
KEGG reaction R08540

## Equation
trans,trans-Farnesyl diphosphate <=> gamma-Humulene + Diphosphate

## Compounds
  Diphosphate (C00013, H4P2O7)
  trans,trans-Farnesyl diphosphate (C00448, C15H28O7P2)
  gamma-Humulene (C16829, C15H24)

## Substrate-product pairs
  trans,trans-Farnesyl diphosphate / gamma-Humulene (RC02184)

## Pathways
  Sesquiterpenoid and triterpenoid biosynthesis (map00909)
  Metabolic pathways (map01100)
  Biosynthesis of secondary metabolites (map01110)

## Enzymes
  gamma-humulene synthase (EC 4.2.3.56)

## Orthologs
  gamma-humulene synthase (AG5, K14186)

## Cross-references
  RHEA: 25459
